# Fxyd6
Organism: Mus musculus
Protein name: FXYD domain-containing ion transport regulator 6

Ligands in cell-cell communication lists:
- Gdf9 (Growth/differentiation factor 9): listed by Baccin 2020, Cain 2020, LIANA mouse consensus, OmniPath ligrecextra, Skelly 2018; Cytokine; secreted ligand; curators' verdict: not expressed; PMID 16169070